MNXR110121: (+)-copalyl-diphosphate diphosphate-lyase [cyclizing, abieta-7,13-diene-forming]

Reaction: diphosphate (MNXM11) + abieta-7,13-diene (MNXM1997) = (+)-copalyl diphosphate (MNXM738940)
Mass and charge balanced.
EC numbers: 4.2.3.18 (abieta-7,13-diene synthase)

The same reaction in each source database:
- KEGG R06301 ((+)-copalyl-diphosphate diphosphate-lyase [cyclizing, abieta-7,13-diene-forming]): Copalyl diphosphate <=> (-)-Abietadiene + Diphosphate
- MetaCyc 4.2.3.18-RXN: (+)-copalyl diphosphate => diphosphate + abieta-7,13-diene
- Rhea 13873: (+)-copalyl diphosphate = abieta-7,13-diene + diphosphate
- ModelSEED rxn39682 (Copalyl-diphosphate diphosphate-lyase (cyclizing)): Copalyl diphosphate = PPi + H+ + Abietadiene
